Regulon: Purine regulon
Species: Leuconostoc mesenteroides subsp. mesenteroides ATCC 8293
Database: RegPrecise 3
Biological process: Purine metabolism
Effector: Adenine; Guanine
Regulator family: RF00167
Regulog: Purine - Lactobacillaceae
Regulator type: RNA regulatory element
Size: 2 genes in 2 operons
Method: comparative genomics reconstruction; positions are relative to the first gene's start codon

Regulated operons:
Operon guaB
  Element: AACTAAAGAAGTTAT... at -319 (score 51)
  guaB (LEUM_0645): Inosine-5'-monophosphate dehydrogenase (EC 1.1.1.205)
Operon pbuO
  Element: ATTCTATGTGAAATT... at -185 (score 25.3)
  pbuO (LEUM_0414): Xanthine/uracil/thiamine/ascorbate permease family protein
